Curated chemical-gene interactions, Comparative Toxicogenomics Database
Organism: Homo sapiens

Interactions in context:
- the compound binds to and results in decreased activity of KCNH2 protein (PMID 29550817)

Compound: lubeluzole (MeSH C097722)
